# LGALSL
Organism: Homo sapiens
Identifier: Q3ZCW2
Protein name: Galectin-related protein

Regulation collected from pathway and interaction resources:
Binding partners, no direction known: MAD1L1 [HuRI, IntAct; PMID 25416956, 32296183]

Intercellular roles and location: intracellular